Triple-negative breast cancer: is there a treatment on the horizon?
Triple-negative breast cancer: is there a treatment on the horizon?. Hui Yao, et al. Oncotarget. 2017 Jan 3;8(1):1913-1924. PMC5352107, F2

HMG-CoA: 3-hydroxy-3-methyl-glutaryl coenzyme A.
